Pathway figure: Working model of digoxin inhibited liver injury in nonalcoholic steatohepatitis (NASH)
Paper: Digoxin improves steatohepatitis with differential involvement of liver cell subsets in mice through inhibition of PKM2 transactivation. Peng Zhao, et al. Am J Physiol Gastrointest Liver Physiol. 2019 Oct 1;317(4):G387-G397. PMC6842989, F8
Candidate Homo sapiens genes, from OCR of the figure and alias matching: PKM, HIF1A, IL1B

Caption: Working model of digoxin inhibited liver injury in nonalcoholic steatohepatitis (NASH). The cell metabolic stress generated from high-fat diet (HFD) intake in the mouse triggers pyruvate kinase M2 (PKM2) activation that can occur partially via metabolites like succinate. In addition to its pyruvate kinase function, PKM2 interacts with hypoxia-inducible factor-1α (HIF-1α) in the nucleus and functions as a transcriptional coactivator for HIF-1α, resulting in stimulation of HIF-1α-responsive genes. We have previously shown that chronic metabolic stress triggers cAMP pathway activation, which results in HIF-1α transactivation leading sustained IL-1β gene expression and inflammasome activation, and digoxin reduces this pathway-driven sustained inflammation. Thus, digoxin has the ability to improve nonalcoholic fatty liver disease (NAFLD)/nonalcoholic fatty liver disease (NASH) through the inhibition of PKM2-HIF1α pathway that targets both oxidative stress and proinflammatory gene expression. Labels and arrows highlighted in red indicate the new findings from our work.
